Zonisamide
organism not stated, Comparative Toxicogenomics Database, MeSH D000078305

Zonisamide results in decreased activity of protein:
- CA2, CA5A, CA5B (PMID 17504132)
